Reaction: UDP (MNXM1102128) + H(+) (MNXM1) + 1-O-alpha-D-galactosyl-sn-glycerol 3-phosphate (MNXM3780) = UDP-alpha-D-galactose (MNXM1104754) + sn-glycerol 3-phosphate (MNXM66)
Mass and charge balanced.
Compounds:
- UDP (MNXM1102128; chebi:58223), C9H11N2O12P2, charge -3, SMILES O=C1C=CN([C@@H]2O[C@H](COP(=O)([O-])OP(=O)([O-])[O-])[C@@H](O)[C@H]2O)C(=O)N1
- H(+) (MNXM1; mnx:PROTON), H, charge 1, SMILES [H+]
- 1-O-alpha-D-galactosyl-sn-glycerol 3-phosphate (MNXM3780; chebi:58330), C9H17O11P, charge -2, SMILES O=P([O-])([O-])OC[C@H](O)CO[C@H]1O[C@H](CO)[C@H](O)[C@H](O)[C@H]1O
- UDP-alpha-D-galactose (MNXM1104754; chebi:66914), C15H22N2O17P2, charge -2, SMILES O=C1C=CN([C@@H]2O[C@H](COP(=O)([O-])OP(=O)([O-])O[C@H]3O[C@H](CO)[C@H](O)[C@H](O)[C@H]3O)[C@@H](O)[C@H]2O)C(=O)N1
- sn-glycerol 3-phosphate (MNXM66; chebi:57597), C3H7O6P, charge -2, SMILES O=P([O-])([O-])OC[C@H](O)CO

The same reaction in each source database:
- KEGG: UDP-alpha-D-galactose + sn-Glycerol 3-phosphate <=> UDP + alpha-D-Galactosyl-(1,1')-sn-glycerol 3-phosphate
- MetaCyc: UDP-alpha-D-galactose + sn-glycerol 3-phosphate => H+ + alpha-D-galactosyl-(1,1')-sn-glycerol 3-phosphate + UDP
- Rhea: sn-glycerol 3-phosphate + UDP-alpha-D-galactose = 1-O-alpha-D-galactosyl-sn-glycerol 3-phosphate + UDP + H(+)
- ModelSEED: UDP-galactose + Glycerol-3-phosphate = UDP + alpha-D-Galactosyl-(1,1')-sn-glycerol 3-phosphate
- ModelSEED: Glycerol-3-phosphate + UDP-D-galactopyranose = UDP + alpha-D-Galactosyl-(1,1')-sn-glycerol 3-phosphate

Names: UDP-alpha-D-galactose:sn-glycerol-3-phosphate 1-alpha-D-galactosyltransferase; UDP-galactose:sn-glycerol-3-phosphate 1-alpha-D-galactosyltransferase; R00854; UDP-Gal:sn-glycero-3-phosphoric acid 1-alpha-galactosyl-transferase; UDPgalactose:sn-glycerol-3-phosphate 1-alpha-D-galactosyltransferase; UDPgalactose:sn-glycerol-3-phosphate alpha-D-galactosyltransferase; glycerol 3-phosphate 1alpha-galactosyltransferase; isofloridoside-phosphate synthase; sn-glycerol-3-phosphate 1-galactosyltransferase; uridine diphosphogalactose-glycerol phosphate galactosyltransferase
EC numbers: 2.4.1.96 (sn-glycerol-3-phosphate 1-galactosyltransferase)
Source identifiers: KEGG R00854, MetaCyc 2.4.1.96-RXN, Rhea 20341, ModelSEED rxn00619, ModelSEED rxn46817
MetaNetX MNXR147077
